MIR16-2 (Homo sapiens): relations recorded in Comparative Toxicogenomics Database

MIR16-2 is affected by hydrogen peroxide [PMID 26339600].